A drug

## Properties
  Formula: C23H30O4
  Exact mass: 370.2144
  Mol weight: 370.48

## Efficacy
  Contraceptive, Replenisher (progesterone), Progesterone receptor agonist

## Targets
  NR3C3 (PGR)

## Pathways of the targets
  Oocyte meiosis (hsa04114)
  Progesterone-mediated oocyte maturation (hsa04914)
  Estrogen signaling pathway (hsa04915)

This drug is Segesterone acetate (USAN).
KEGG drug D10986
Also called: Nestorone (TN)

## Classification
  Target-based classification of drugs > Nuclear receptors > Estrogen like receptors > 3-Ketosteroid receptor > NR3C3 (PGR)

## Comment
  Chemical structure group: DG02828
  Product (mixture): D11654<US>

## Cross-references
  CAS: 7759-35-5
  PubChem: 342581827
